# Exocyst_EXOC6B variant
Type: complex
Organism: Homo sapiens
Identifier: SIGNOR-C491
Members: EXOC5, EXOC3, EXOC8, EXOC4, EXOC2, EXOC1, EXOC7, EXOC6B

Targets:
- Exocyst_EXOC6B variant (complex) up-regulates the activity of SNARE_complex (complex) by binding. PMID 30205058